Role of RNF169 in double-strand break repair upon DYRK1A activation (Human)
Organism: Homo sapiens
Type: Gene Ontology causal activity model
Gene products: DYRK1A, RNF169, TP53BP1, UIMC1

Activities in causal order:
1. protein serine kinase activity, enabled by DYRK1A [PMID 30773093]
   input: RNF169 [PMID 30773093]
   part of: positive regulation of double-strand break repair [PMID 30773093]
   directly positively regulates (+) step 2 (RNF169 ubiquitin-modified histone reader activity) [PMID 30773093]
2. ubiquitin-modified histone reader activity, enabled by RNF169 [PMID 22492721]
   occurs in: site of double-strand break [PMID 22492721]
   part of: double-strand break repair via homologous recombination [PMID 22492721]
   directly negatively regulates (-) step 4 (TP53BP1 ubiquitin-modified histone reader activity) [PMID 30104380]; step 3 (UIMC1 ubiquitin-modified histone reader activity) [PMID 22492721]
3. ubiquitin-modified histone reader activity, enabled by UIMC1 [PMID 22492721]
   occurs in: site of double-strand break [PMID 22492721]
   part of: double-strand break repair via nonhomologous end joining
4. ubiquitin-modified histone reader activity, enabled by TP53BP1 [PMID 22492721]
   occurs in: site of double-strand break [PMID 22492721]
   part of: double-strand break repair via nonhomologous end joining [PMID 23333306]